Organism: Sphingomonadales
Source: RegPrecise 3
Regulator type: Transcription factor
Regulation mode: repressor
Genomes: Novosphingobium aromaticivorans DSM 12444 (5 genes); Erythrobacter litoralis HTCC2594 (3 genes)
Most common sites: CGATGCAATCGATTGCTAAA, CATTGCAAACGATTGTATGG, CCATACAATCGTTTGCAATG, TTTAGCAATCGATTGCATCG, TTATGCAATCGATTGTTGTC, GATTGCAAACGATTGCAAAA

Regulated gene orthologs, most conserved first:
- omp(Scr) (Predicted sucrose-specific TonB-dependent receptor): 2 of 2 genomes (Saro_1881, ELI_04240)
- scrR (Sucrose utilization transcriptional regulator ScrR, LacI family): 2 of 2 genomes (Saro_1880, ELI_04250)
- scrT (Predicted sucrose transporter, MelB family): 2 of 2 genomes (Saro_1877, ELI_04245)
- COG3345 (Alpha-galactosidase (EC 3.2.1.22)): 1 of 2 genomes (Saro_1878)
- sacB (Levansucrase (EC 2.4.1.10)): 1 of 2 genomes (Saro_1879)

Regulog: ScrR - Sphingomonadales
Biological process: Sucrose utilization
Effector: Sucrose
Regulator family: LacI
